Pathway figure: Perivascular Mesenchymal Stem/Stromal Cells, an Immune Privileged Niche for Viruses?
Paper: Perivascular Mesenchymal Stem/Stromal Cells, an Immune Privileged Niche for Viruses?. Grégorie Lebeau, et al. Int J Mol Sci. 2022 Jul;23(14):8038. PMC9317325, F3
Automatic matches of the figure's words to Homo sapiens gene names (unchecked): CD4, CXCR4, CD81, MXRA8, TLR7, MYD88, TLR3, MSC, IRF3, TBK1, IRF7, MAVS, JAK1, TYK2, ISG15, RNASEL
Automatic matches of the figure's words to Mus musculus gene names (unchecked): Cd4, Cxcr4, Cd81, Mxra8, Tlr7, Myd88, ba, Tlr3, Msc, Irf3, Tbk1, Irf7, Mavs, Irf9, Stat2, Stat1, Jak1, Tyk2, Isg15, Rnasel

Caption: Infection of MSC by viruses may be controlled by a canonical innate immune response. Viruses may target perivascular MSC naturally expressing receptors (e.g., MXRA8/alphavirus) to grant entry. Among the up-regulated cytosolic pattern recognition receptors (PRRs), Retinoic acid-inducible gene-I (RIG-I)-like receptors (RLR: RIG-I, Melanoma-Differentiation-Associated Gene-5 or MDA5) and Toll-Like Receptor 3 (TLR3) are important to detect viral RNA. After sensing, MSCs engage different cell signaling pathways according to the stimulated PRR. A TLR3-dependent sensing activates mitogen-activated protein kinase pathways (through p38 MAPK and p46 JNK). RLR-dependent sensing stimulates IFN signaling pathway through TBK1/IKK-ε and subsequent interferon regulatory factor (IRF) 7 phosphorylation. These signaling pathways both trigger the production of pro-inflammatory cytokines and peptides with antiviral activities. Hence, in viral context MSCs express increased levels of IL-1β, IL-6, IL-8, IL-11, IL-12p35, IL-23p19, IL-27p28, TNF-α and CCL5/RANTES to recruit and activate adaptive immune cells (T/B lymphocytes). Furthermore, MSCs produce IFN-β and IFN-λ1). Classically, type I IFNs (such as IFN-β) induce the expression of Interferon Stimulated Genes (ISGs, e.g., RNASEL) by the interaction with the IFN receptor (IFNAR).
